MNXR195737: S-adenosyl-L-methionine:(S)-scoclaurine 9-O-methyltransferase

Reaction: S-adenosyl-L-homocysteine (MNXM1102167) + (S)-tetrahydrocolumbamine (MNXM1303) + H(+) (MNXM1) = (S)-scoulerine (MNXM1302) + S-adenosyl-L-methionine (MNXM1363767)
Mass and charge balanced.
Compounds:
- S-adenosyl-L-homocysteine (MNXM1102167; chebi:57856), C14H20N6O5S, charge 0, SMILES NC1=NC=NC2=C1N=CN2[C@@H]1O[C@H](CSCC[C@H]([NH3+])C(=O)[O-])[C@@H](O)[C@H]1O
- (S)-tetrahydrocolumbamine (MNXM1303; chebi:17772), C20H23NO4, charge 0, SMILES COC1=CC2=C(C=C1O)[C@@H]1CC3=C(CN1CC2)C(OC)=C(OC)C=C3
- H(+) (MNXM1; mnx:PROTON), H, charge 1, SMILES [H+]
- (S)-scoulerine (MNXM1302; chebi:17129), C19H21NO4, charge 0, SMILES COC1=CC2=C(C=C1O)[C@@H]1CC3=C(CN1CC2)C(O)=C(OC)C=C3
- S-adenosyl-L-methionine (MNXM1363767; chebi:59789), C15H23N6O5S, charge 1, SMILES C[S+](CC[C@H]([NH3+])C(=O)[O-])C[C@H]1O[C@@H](N2C=NC3=C2N=CN=C3N)[C@H](O)[C@@H]1O
EC numbers: 2.1.1.117 ((S)-scoulerine 9-O-methyltransferase)

The same reaction in each source database:
- KEGG R03835 (S-adenosyl-L-methionine:(S)-scoclaurine 9-O-methyltransferase): S-Adenosyl-L-methionine + (S)-Scoulerine <=> S-Adenosyl-L-homocysteine + Isocorypalmine
- MetaCyc 2.1.1.117-RXN: S-adenosyl-L-methionine + (S)-scoulerine => H+ + S-adenosyl-L-homocysteine + (S)-tetrahydrocolumbamine
- Rhea 23808: (S)-scoulerine + S-adenosyl-L-methionine = (S)-tetrahydrocolumbamine + S-adenosyl-L-homocysteine + H(+)
- ModelSEED rxn02713 (S-Adenosyl-L-methionine:(S)-scoclaurine 9-O-methyltransferase; (S)-scoulerine 9-O-methyltransferase; R03835; S-adenosyl-L-methionine:(S)-scoulerine 9-O-methyltransferase): S-Adenosyl-L-methionine + (S)-Scoulerine = S-Adenosyl-homocysteine + H+ + Isocorypalmine
